An enzyme

## Reaction
- ATP + (2S,5S)-5-carboxymethylproline = AMP + diphosphate + (3S,5S)-carbapenam 3-carboxylate

## Reactions in KEGG
- ATP + (2S,5S)-trans-Carboxymethylproline <=> AMP + Diphosphate + (3S,5S)-Carbapenam-3-carboxylic acid (R10556)

## Substrates
- ATP; (2S,5S)-5-carboxymethylproline

## Products
- AMP; diphosphate; (3S,5S)-carbapenam 3-carboxylate

## Pathways
- Carbapenem biosynthesis (map00332)
- Metabolic pathways (map01100)
- Biosynthesis of secondary metabolites (map01110)

Name of this enzyme: carbapenam-3-carboxylate synthase
EC 6.3.3.6
Class: Ligases > Forming carbon-nitrogen bonds > Cyclo-ligases
Systematic name: (2S,5S)-5-carboxymethylproline cyclo-ligase (AMP-forming)
Also called: CarA (ambiguous); CPS (ambiguous); carbapenam-3-carboxylate ligase; 6-methyl-(2S,5S)-5-carboxymethylproline cyclo-ligase (AMP-forming)

## Comment
- The enzyme is involved in the biosynthesis of the carbapenem beta-lactam antibiotic (5R)-carbapen-2-em-3-carboxylate in the bacterium Pectobacterium carotovorum.

## Orthologs
- carbapenam-3-carboxylate synthase (thnM, K18582)
- carbapenam-3-carboxylate synthase (cpmA, carA, K18316)

## History
- EC 6.3.3.6 created 2013 as 6.3.1.16, transferred 2013 to EC 6.3.3.6

## References
- Gerratana B et al. Inhibition and alternate substrate studies on the mechanism of carbapenam synthetase from Erwinia carotovora. Biochemistry 42:7836-47 (2003) PMID:12820893
- Miller MT et al. Crystal structure of carbapenam synthetase (CarA). J Biol Chem 278:40996-1002 (2003) PMID:12890666
- Raber ML et al. A conserved tyrosyl-glutamyl catalytic dyad in evolutionarily linked enzymes: carbapenam synthetase and beta-lactam synthetase. Biochemistry 48:4959-71 (2009) PMID:19371088
- Arnett SO et al. Rate-limiting steps and role of active site Lys443 in the mechanism of carbapenam synthetase. Biochemistry 46:9337-45 (2007) PMID:17658887
